Pathway figure: The Role of Hippo Pathway in Cancer Stem Cell Biology
Paper: The Role of Hippo Pathway in Cancer Stem Cell Biology. Jae Hyung Park, et al. Mol Cells. 2018 Feb 28;41(2):83-92. PMC5824027, F2
Possible Homo sapiens genes, matched automatically to the figure's text: ITK, SLC22A3, YAP1, TAFAZZIN, WWTR1

Caption: The Hippo pathway regulates YAP/TAZ activation in cancer cells through a wide range of upstream stimuli, such as extracellular ligands, mechanotransduction, environmental stress, energy stress, and cell-cell contact. Aberrant activation of YAP/TAZ via dysregulation of the Hippo pathway results in tumorigenesis and confers cancer stem cell traits that lead to anoikis resistance, EMT, drug resistance, and metastasis.
